Category: cilium membrane
Organism: Homo sapiens
Source: Ramilowski location, location

Members (17):
ARL6, BBS1, BBS2, BBS4, BBS5, BBS7, BBS9, CYS1, GPR161, PROM2, TAS2R4, TAS2R43, TAS2R46, TMEM17, TMEM231, TTC8, UMOD